Reaction: Menaquinone-10 [side 1] = Menaquinone-10 [side 2]
Mass and charge balanced. Transport between compartments.
Compounds:
- Menaquinone-10 (MNXM744801; biggM:mqn10), C61H88O2, charge 0, SMILES CC(C)=CCCC(C)=CCCC(C)=CCCC(C)=CCCC(C)=CCCC(C)=CCCC(C)=CCCC(C)=CCCC(C)=CCCC(C)=CCC1=C(C)C(=O)C2=CC=CC=C2C1=O

The same reaction in each source database:
- BiGG: Menaquinone-10 [model boundary] = Menaquinone-10 [cytosol]
- BiGG: Menaquinone-10 [model boundary] = Menaquinone-10 [extracellular]
- BiGG: Menaquinone-10 [extracellular] = Menaquinone-10 [cytosol]

Names: Demand for Menaquinone-10; Exchange of Menaquinone 10; Menaquinone Secretion/ Uptake (Menaquinone 10)

Source identifiers: BiGG DM_mqn10_c, BiGG EX_mqn10_e, BiGG MK10t
MetaNetX MNXR155938
